Pathway: CMP-3-deoxy-D-manno-octulosonate biosynthesis
Organism: Haemophilus ducreyi (strain 35000HP / ATCC 700724)

Class: Nucleotide-sugar biosynthesis

Sub-pathway: CMP-3-deoxy-D-manno-octulosonate from 3-deoxy-D-manno-octulosonate and CTP
Step 1 of 1: 3-deoxy-manno-octulosonate cytidylyltransferase, gene kdsB (HD_0334), UniProt Q7VNY6, EC 2.7.7.38
  3-deoxy-alpha-D-manno-oct-2-ulosonate + CTP = CMP-3-deoxy-beta-D-manno-octulosonate + diphosphate [RHEA:23448]
  Location: Cytoplasm
  Function: Activates KDO (a required 8-carbon sugar) for incorporation into bacterial lipopolysaccharide in Gram-negative bacteria.
  Evidence for the pathway: by sequence model
